Caption: Each subpanel corresponds to one strain; ↑ = upregulation, ↓ = downregulation. The models illustrate heat stress-mediated changes in metabolites, signaling pathways (e.g., TCS system) and biofilm-related components (e.g., EPS, γ-PGA) that regulate biofilm formation
Paper: Metabolomics aided by machine learning decodes adaptive remodeling of Bacillus biofilms in response to pasteurization stress. Lijiao Liang, et al. NPJ Sci Food. 2026;10(NA). PMC12905229, F7
Pathway figure: Metabolic regulation models of biofilm formation in four Bacillus strains (BC01, BC02, BS01, BS02) under pasteurization-induced heat stress
